PFDN2: pathway-derived functional interactions
Reactome functional interaction network. Organism: Homo sapiens.

- PFDN2 is functionally linked, without direction, to [same complex, shared input] ACTB, TUBA1A, TUBA1C, TUBA3D, TUBA4A, TUBB1, TUBB2A, TUBB2B, TUBB3, TUBB4A, TUBB4B, TUBB6.
- PFDN2 is functionally linked, without direction, to [same complex] PFDN1, PFDN4, PFDN5, PFDN6, VBP1.
- PFDN2 is functionally linked, without direction, to [shared input] CCT2, CCT3, CCT4, CCT5, CCT6A, CCT7, CCT8, TCP1.